(S)-Benzoin (cpd21460) in ModelSEED biochemistry

formula C14H12O2, charge 0, mass 212.0; SMILES O=C(c1ccccc1)[C@@H](O)c1ccccc1; InChIKey ISAOCJYIOMOJEB-ZDUSSCGKSA-N

Synonyms: (2S)-2-hydroxy-1,2-diphenylethanone; (S)-(+)-benzoin

KEGG C20227; MetaCyc CPD-13932; ChEBI 51510

Consumed in:
- (S)-Benzoin <=> 2 Benzaldehyde (rxn15008, EC 4.1.2.38)
- NADP + (S)-Benzoin <=> NADPH + H+ + Benzil (rxn16772, EC 1.1.1.320)